Relations of Homo sapiens PRSS54 in Comparative Toxicogenomics Database, through Pathway Commons
This database curates links between chemicals and genes. Its gene-to-gene pairs are inferred by rule, often only because both genes are linked to the same chemical, so the cited papers may not show a direct effect.

PRSS54 is affected by CGP 52608 [PMID 28238834]; FR900359 [PMID 37730182]; Resveratrol [PMID 23557933]; bisphenol A [PMID 31715268]; valproic acid [PMID 29154799].
PRSS54 is in a complex with RORA.